MNXR182767: TrnRxn_cpd30670

Reaction: Sodium L-lactate [side 1] = Sodium L-lactate [side 2]
Mass and charge balanced. Transport between compartments.
Compounds:
- Sodium L-lactate (MNXM681483; seedM:cpd30670), C3H5NaO3, charge 0, SMILES C[C@H](O)C(=O)[O-].[Na+]

The same reaction in each source database:
- ModelSEED rxn39160 (TrnRxn_cpd30670): Sodium L-lactate [inside] = Sodium L-lactate [outside]
